A pathway in Saccharomyces cerevisiae.

How the pathway is wired (the order is not curated; it follows the arrows of the diagram):
1. Malate <-> Oxaloacetate [nucleus] (catalysed by (MDH2, MDH3))
2. Malate is linked to Malate [nucleus]
3. Oxaloacetate [nucleus] -> [Glycolysis and Gluconeogenesis]
4. Oxaloacetate [nucleus] is linked to Oxaloacetate [nucleus]
5. [Glycolysis and Gluconeogenesis] -> Pyruvate [nucleus]
6. Pyruvate [nucleus] -> Oxaloacetate [nucleus] (catalysed by (PYC2, PYC1))
7. Pyruvate [nucleus] is linked to Pyruvate [nucleus]
8. Pyruvate [nucleus] -> Acetyl-CoA [nucleus] (catalysed by PDB1:LAT1:LPD1:PDX1:PDA1 complex)
9. Oxaloacetate [nucleus] -> Citrate [nucleus] (also taking part, side not shown in the drawing: Acetyl-CoA [nucleus]; catalysed by (CIT3, CIT1, CIT2))
10. Citrate [nucleus] -> Isocitrate [nucleus] (catalysed by (ACO2, ACO1))
11. Isocitrate [nucleus] -> Glyoxylate [nucleus] + Succinate [nucleus] (catalysed by ICL1 [nucleus])
12. Isocitrate [nucleus] -> alpha-ketoglutarate [nucleus] (catalysed by (IDH2, IDP1, IDP2, IDH1))
13. Glyoxylate [nucleus] -> Malate [nucleus] (also taking part, side not shown in the drawing: Acetyl-CoA [nucleus]; catalysed by DAL7:MLS1 complex)
14. Malate [nucleus] -> Pyruvate [nucleus] (catalysed by MAE1 [nucleus])
15. Malate [nucleus] <-> Oxaloacetate [nucleus] (catalysed by MDH1 [nucleus])
16. alpha-ketoglutarate [nucleus] -> Succinyl-CoA [nucleus] (catalysed by (KGD1, LPD1, KGD2))
17. Succinyl-CoA [nucleus] -> Succinate [nucleus] (catalysed by (LSC1, LSC2))
18. Succinate [nucleus] -> Fumarate [nucleus] (catalysed by (SDH4, SDH3, SDH1, SDH2))
19. Fumarate [nucleus] -> Malate [nucleus] (catalysed by FUM1 [nucleus])

Members (32): CIT3, PDB1, KGD1, SDH4, MDH2, PYC2, IDH2, LAT1, FUM1, LPD1, MAE1, DAL7, PDX1, KGD2, CIT1, CIT2, IDP1, SDH3, ACO2, MDH1, IDP2, PDA1, LSC1, ICL1, SDH1, IDH1, MDH3, SDH2, ACO1, MLS1, PYC1, LSC2

Compounds: alpha-ketoglutarate, Fumarate, Citrate, Glyoxylate, Acetyl-CoA, Isocitrate, Malate, Succinyl-CoA, Succinate, Pyruvate, Oxaloacetate

Pathway name: TCA cycle
Saccharomyces cerevisiae pathway, WikiPathways WP490
Classified as: citric acid cycle pathway

Based on Glycolysis and Gluconeogenesis Pathways at SGD and on Kruckeberg, AL and Dickinson, JR (2004) Carbon Metabolism in The Metabolism and Molecular Physiology of Saccharomyces cerevisiae, Dickinson, JR and Schweizer, M, eds, CRC Press.

Linked pathways: Glycolysis and Gluconeogenesis
Diagram labels: Cytoplasm; Mitochondrion
References:
- J. Richard Dickinson et al. (2004) Metabolism and Molecular Physiology of Saccharomyces Cerevisiae CRC Press (book); ISBN-10: 0415299004. ISBN 0415299004